ANKRD30BL (Homo sapiens): relations recorded in Comparative Toxicogenomics Database

ANKRD30BL is affected by N-methyl-4-phenylpyridinium [PMID 24810058]; aflatoxin B1 [PMID 27153756, 32234424]; benzo[a]pyrene [PMID 32234424]; bisphenol A [PMID 30903817, 31715268]; ethylparaben [PMID 37690743]; tris(2-butoxyethyl) phosphate [PMID 29024780]; valproic acid [PMID 25979313, 29154799].